hyl-2, Protein HYL-2 (Caenorhabditis elegans)
=============================================

Lipid-related gene in the LIPID MAPS Proteome Database (LMP007887). Gene ID 180743. UniProt Q7Z139.

Synonyms: CELE_K02G10.6
Alternate names: Protein HYL-2
EC Number: 2.3.1.24
Catalytic Activity: Acyl-CoA + sphingosine = CoA + N- acylsphingosine. {ECO:0000269 PubMed:19372430}.
Function: Catalyzes the acylation of sphingosine to form ceramides. Exhibits substrate preference for fatty acyl-coA chains containing 20 and 22 carbons. Required for adaptation of the nematode to anoxia. Anoxia tolerance may require one or more of the ceramide species that are either specifically or preferentially synthesized by hyl-2, and seems to be effected by a pathway that is parallel to that involving daf-2. {ECO:0000269 PubMed:19372430}.
Pathway: Lipid metabolism; sphingolipid metabolism. {ECO:0000269 PubMed:19372430}.
Similarity: Belongs to the sphingosine N-acyltransferase family. {ECO:0000305}.
Similarity: Contains 1 TLC (TRAM/LAG1/CLN8) domain. {ECO:0000255 PROSITE-ProRule:PRU00205}.
Subcellular Location: Membrane {ECO:0000305}; Multi-pass membrane protein {ECO:0000305}.
KEGG pathways: Metabolic pathways; Sphingolipid metabolism
Reactome pathways: Sphingolipid de novo biosynthesis; Sphingolipid metabolism
GO function: sphingosine N-acyltransferase activity (IEA)
GO process: sphingolipid metabolic process (IEA)
GO component: integral component of membrane (IEA)
Domains: Longevity assurance, LAG1/LAC1; TRAM/LAG1/CLN8 homology domain